Novel approach to the discovery of anti-tumor pharmaceuticals: searching for activators of liponecrosis
A novel approach to the discovery of anti-tumor pharmaceuticals: searching for activators of liponecrosis. Anthony Arlia-Ciommo, et al. Oncotarget. 2016 Feb 2;7(5):5204-5225. PMC4868681, F6

Such inhibition elicits a rise of cellular concentrations of acyl-CoA esters of saturated fatty acids and a concomitant decline of cellular concentrations of acyl-CoA esters of unsaturated fatty acids. Genes, proteins and processes whose increased expression levels, activities and rates promote tumorigenesis in cells that are not exposed to the SCD inhibitors are displayed in red color. Proteins and processes whose activities and rates attenuate tumorigenesis in response to cell treatment with the SCD inhibitors are displayed in green color. See text for more details. Abbreviations: ACC, acetyl-CoA carboxylase; AMPK, AMP-activated protein kinase; Akt, a serine/threonine-specific protein kinase; ER, endoplasmic reticulum; FA-CoA, acyl-CoA ester of fatty acid; FASN, fatty acid synthase; PI3K/Akt, phosphatidylinositol-3 kinase/Akt signaling pathway; PM, plasma membrane; SREBP, sterol regulatory element-binding protein; UPRER, the unfolded protein response signaling pathway in the ER.
